Organism: Arabidopsis thaliana
Source: PlantGSEA

Genes (286):
AT4G24350, UTR1, PLP6, HRGP1, AT5G54790, GLDP2, AT1G32220, AT1G15140, CPFTSY, SWEET1, AT2G37660, CYP72A11, AT5G05200, AT5G45650, AT1G73650, AT1G73530, PIF4, AT2G31790, AT1G71810, MES3, AT1G52060, GDPD6, MYB50, ATH1, AT1G70820,
THM1, AT3G45450, THX, AT4G00895, TIC55-II, AT1G23750, SKL2, AT2G28605, OEP16-1, RR14, ARR4, EDA3, AT2G41090, AT3G57160, EMB3119, AT1G78450, AT2G45340, RPH1, SOL1, AT3G49960, ARR7, AT5G65840, ATATH8, AT2G01870, ESL1,
AT2G34060, PRP1, AT3G22104, SCO1, mtLPD1, AT1G55200, VTC4, AT1G71480, RPP13, AT3G19430, AT4G09100, AT1G50060, AT1G77060, GT18, IREG1, GSTF12, BLH4, AT5G10130, GSTL2, AT3G55710, RbcX2, AT4G18810, NAS4, KNAT4, PMDH2,
AT1G52070, sks15, RIBA3, AT1G10640, AT5G43150, MRL1, ADF11, XTH13, AT4G14090, AT5G18430, AMY3, OCT3, AT1G30140, AT5G63060, HBP5, AT3G09050, EXPB3, AT1G71500, NdhT, AT2G29310, AT4G16410, AT4G02800, AT5G38510, AT5G66530, AT3G03770,
BGLU9, KEA1, AT5G24313, PMEPCRF, PPC2, AT3G05340, AT4G32590, AT1G31710, AT1G77090, AT1G67660, IMS2, PDE329, SULA, AT3G14530, NHL12, FC2, AT4G03150, RHS12, AT1G11700, CNGC4, PGK1, AT3G01660, FTRA2, APT4, CSLD5,
AT2G03420, CYCP4;3, YAB5, ACD2, BRS1, CYP81H1, AT2G34810, AT1G57770, PAP1, AT5G55180, NPC2, AT2G38780, SFR2, AT3G27400, MIPS3, 2-Cys Prx B, AT5G45700, AT1G73620, AT1G63360, AT1G56050, AT3G15357, ATLP-1, GOX2, AT2G40435, PIFI,
FAB1, SIG2, AT1G80030, MRH6, PDF2.5, AT4G08410, AT1G05340, HEMC, CESA5, AT1G22750, AT2G45750, AT2G36885, AT1G28600, KAT2, AT4G22870, AT2G47540, SBE2.2, AT3G28220, SVR3, GH9C1, AT2G32500, AT3G28550, AT5G52970, AT3G23700, AT1G78020,
AT1G29530, DAC, AT1G32520, AT3G09580, AT3G44020, AT3G15110, FKBP13, NPQ4, cpHsc70-2, AT3G61820, CYP97A3, AT5G42310, AT4G20430, OMR1, AT1G31335, AT5G40860, ENODL13, AT4G34560, AT3G45070, AT1G22160, AT4G31320, AT5G19800, ty2, CYP87A2, AT2G21340,
AT2G42770, AHP1, SPCH, CDC20.1, AT1G23410, LUT2, PME1, AT1G52510, DPE2, AT3G51510, AT2G47890, AT3G10840, AT5G57785, CYP706A2, MYB28, EMB3114, PGL5, AT3G18170, RPP5, EXT13, SBPASE, AT4G01150, AT3G12685, AT3G51660, AT2G31040,
ACA1, DFR, AT1G79600, CRSH, PLP9, AMT1;2, SVP, HB22, AT2G27290, CYP710A2, AOAT2, AT5G59540, AT4G16140, CCB3, AT1G13650, SIP2, OPT3, AT1G44920, AT3G44970, PDLP3, FBA7, AT5G46450, AT5G07020, AT2G32640, GPRI1,
AT5G40500, AT3G01730, AT4G34090, CRR41, AOR, AT4G18570, ARF12, BOU, AT3G54580, BASL, AT1G03940, AT1G19740, AT2G37240, PHS1, SUC5, AT1G62780, AT5G54370, AT5G42720, PPD6, AT1G75280, ARASP, CHL, CRR6, AT1G72640, AT4G12980,
MES12, AT4G31530, CIPK13, RHS18, AT5G36710, AT5G02830, AT5G13720, BS1, AT5G50740, LrgB, ERD4

Gene list: LEIVAR_SSTF-C1_WT-R1-WT-RC-PIFQ-D/WT-D_UP
Induced SSTF Class 1 genes that are Induced in WT-R1, WT-Rc and/or pifq-D relative to WT-D.  (Dataset3 PubmedID:19920208)
Collection: Literature
